COPS4: innate immunity interactions
Curated in InnateDB. Organism: Homo sapiens.

- C19orf57 interacts with COPS4 (physical association). pull down, T cell, embryonic kidney cell line, PMID 16189514; affinity chromatography technology, PMID 16189514
- COPS4 interacts with NEDD8 (physical association). affinity chromatography technology, PMID 21145461; affinity chromatography technology, PMID 16503656; anti tag coimmunoprecipitation, epithelial cell, embryonic kidney cell line, PMID 21145461
- Complex of 5 interactors (physical association). anti tag coimmunoprecipitation, epithelial cell, cervical cancer cell line, PMID 16036220
- Complex of 8 interactors (physical association). chromatography technology, myeloblast, promyelocytic leukemia cell line, PMID 9535219
- Complex of 9 interactors (physical association). anti tag coimmunoprecipitation, epithelial cell, embryonic kidney cell line, PMID 21903422